# CEP72
Organism: Homo sapiens
Identifier: Q9P209
Protein name: Centrosomal protein of 72 kDa

Regulation collected from pathway and interaction resources:
- EGR1 (Early growth response protein 1) regulates transcription of CEP72 [JASPAR, PAZAR, DoRothEA confidence C; PMID 20690147]
- MYC (Myc proto-oncogene protein) regulates transcription of CEP72 [ENCODE-proximal, HTRIdb; PMID 18414489]
- Binding partners, no direction known: ATXN7 [InnateDB, Lit-BM-17; PMID 21078624]; IGHM [HPRD, SPIKE; PMID 16189514, 17145710]; KIAA0408 [HPRD, SPIKE; PMID 16189514]; LNX1 [HPRD, HuRI, IntAct, SPIKE; PMID 16189514, 29892012, 31515488, 32296183, 17145710]; MCM10 [HPRD, SPIKE; PMID 16189514]; NME7 [HuRI, IntAct; PMID 25416956, 27107012, 31515488, 32296183]; PCM1 [HINT, HPRD, IntAct, Lit-BM-17, Wang; PMID 26297806, 26638075, 16189514, 19447967, 31515488, 23443559]; SPATA2 [HPRD, SPIKE; PMID 16189514, 17145710]; SPATA24 [HINT, IntAct; PMID 33961781, 25416956]; STAMBPL1 [HuRI, IntAct; PMID 25416956, 32296183]; ZBTB16 [HPRD, SPIKE; PMID 16189514]; ZNF417 [HPRD, SPIKE; PMID 16189514, 17145710]

Intercellular roles and location: intracellular